EC 1.1.3.47: 5-(hydroxymethyl)furfural oxidase (BRENDA) (part 1 of 3)
Synonyms: 5-hydroxymethylfurfural oxidase, AAO, AOX1, GaoB, Glox2, Glox3, GLRG_02805, HFMO, HMF oxidase, HMF/furfural oxidoreductase, HmfH, HMFO, MPQ_0130
KEGG pathways: Aminobenzoate degradation; Microbial metabolism in diverse environments
MetaCyc pathways: 5-hydroxymethylfurfural degradation

Protein:
- Paraburkholderia azotifigens, Paraburkholderia azotifigens F18, Pseudomonas nitroreducens, Pseudomonas sp. 11/12A [Xu 2020, Vinambres 2020]
- A0A060SXH6, A0A060SYB0 (A0A060SXH6: isoform Glox3, cf. EC 1.2.3.15; A0A060SYB0: cf. EC 1.2.3.15); Trametes cinnabarina [Daou 2019]
- aao (O94219); Pleurotus eryngii [Ferreira 2015]
- aao (O94219) (cf. EC 1.1.3.7); Pleurotus eryngii [Vina-Gonzalez 2020, Serrano 2019]
- AOX1 (P04842) (cf. EC 1.1.3.13); Komagataella phaffii, Komagataella phaffii GS115 [Cajnko 2020]
- E5CZV8; Pleurotus ostreatus, Pleurotus ostreatus PC9 [Feldman 2015]
- E6PBN4 (cf. EC 1.1.3.7); Fusarium oxysporum f. sp. lycopersici, Fusarium oxysporum f. sp. lycopersici 4287 [Cleveland 2021]
- FGRAMPH1_01T13185 (E6PBP1) (cf. EC 1.1.3.9); Fusarium graminearum, Fusarium graminearum ATCC MYA-4620 [Cleveland 2021]
- GLRG_02805 (E3Q9X3) (cf. EC 1.1.3.9); Colletotrichum graminicola, Colletotrichum graminicola M1.001 [Mathieu 2020]
- hmfH (D5KB61); Cupriavidus basilensis [Koopman 2010]
- MPQ_0130 (E4QP00); Methylovorus sp. MP688 [Dijkman 2014a, Dijkman 2014b, Dijkman 2015, Gandomkar 2019, Pickl 2018, Wu 2020, Yuan 2018, Martin 2018, Kawanabe 2021, Hsu 2020, Pickl 2017]
- MPQ_0130 (E4QP00) (cf. EC 1.1.3.38); Methylovorus sp. MP688 [Vinambres 2020]

Natural substrates and products:
- the ability of fungal aryl-alcohol oxidase (AAO) to oxidize 5-hydroxymethylfurfural (HMF) results in almost complete conversion into 2,5-formylfurancarboxylic acid (FFCA) in a few hours. The reaction starts with alcohol oxidation, yielding 2,5-diformylfuran (DFF), which is rapidly converted into FFCA by carbonyl oxidation, most probably without leaving the enzyme active site. AAO is combined with an unspecific peroxygenase, UPO, EC 1.11.2.1, from Agrocybe aegerita for full oxidative conversion of 5-hydroxymethylfurfural in an enzymatic cascade. This peroxygenase belongs to the recently described superfamily of hemethiolate peroxidases, and is capable of incorporating peroxide-borne oxygen into diverse substrate molecules. In contrast to AAO, the UPO reaction starts with oxidation of the HMF carbonyl group, yielding 2,5-hydroxymethylfurancarboxylic, which is converted into 2,5-formylfurancarboxylic acid and some 2,5-furandicarboxylic acid; Pleurotus eryngii [Ferreira 2015]
- 2,5-diformylfuran + 2 O2 -> 2,5-furandicarboxylic acid + H2O2; Pleurotus ostreatus, Pleurotus ostreatus PC9 [Feldman 2015]
- 2,5-diformylfuran + 2 O2 => 2,5-furandicarboxylic acid + H2O2; Pleurotus eryngii [Ferreira 2015]
- 5-(dihydroxymethyl)furan-2-carbaldehyde + O2 -> 5-formylfuran-2-carboxylate + H2O2; Methylovorus sp. MP688 [Dijkman 2015]
- 5-(dihydroxymethyl)furan-2-carboxylate + O2 -> furan-2,5-dicarboxylate + H2O2; Methylovorus sp. MP688 [Dijkman 2015]
- 5-(hydroxymethyl)furfural + 3 O2 + 2 H2O -> furan-2,5-dicarboxylate + 3 H2O2 (overall reaction); Methylovorus sp. MP688 [Dijkman 2015]
- 5-(hydroxymethyl)furfural + 3 O2 + 2 H2O -> furan-2,5-dicarboxylate + 3 H2O2 (overall reaction. the enzyme is involved in degradation of 5-(hydroxymethyl)furfural); Cupriavidus basilensis [Koopman 2010]
- 5-(hydroxymethyl)furfural + 3 O2 + 2 H2O -> furan-2,5-dicarboxylate + 3 H2O2 (the enzyme is involved in the degradation and detoxification of 5-(hydroxymethyl)furfural); Methylovorus sp. MP688 [Dijkman 2014b]
- 5-(hydroxymethyl)furfural + O2 -> furan-2,5-dicarbaldehyde + H2O2; Methylovorus sp. MP688 [Dijkman 2015]
- 5-formylfuran-2-carboxylate + H2O -> 5-(dihydroxymethyl)furan-2-carboxylate; Methylovorus sp. MP688 [Dijkman 2015]
- 5-hydroxymethylfurfural + O2 -> 2,5-diformylfuran + H2O2; Pleurotus ostreatus, Pleurotus ostreatus PC9, Pleurotus eryngii [Feldman 2015, Ferreira 2015]
- furan-2,5-dicarbaldehyde + H2O -> 5-(dihydroxymethyl)furan-2-carbaldehyde; Methylovorus sp. MP688 [Dijkman 2015]

Substrates and products:
- enzyme AAO is also able to oxidize some furanic compounds such as 5-hydroxymethylfurfural (HMF) and 2,5-diformylfuran (DFF), it has very low activity on 2,5-hydroxymethylfurancarboxylic acid, no activity with 2,5-formylfurancarboxylic acid. NMR analysis of the compounds; Pleurotus eryngii [Ferreira 2015]
- enzyme displays weak activity on carbohydrates; Fusarium oxysporum f. sp. lycopersici, Fusarium graminearum [Cleveland 2021]
- enzyme is active on short-chain alkane diols and glycerol, and aryl alcohols, with similar specific activity values. Highest specific activity is observed on 5-hydroxymethylfurfural. Galactose and galactosylated oligosaccharides are poor substrates; Colletotrichum graminicola [Mathieu 2020]
- for complete oxidation of 5-hydroxymethylfurfural, the rate-limiting step lies in the final oxidation of the intermediate 5-formyl-furancarboxylic acid to 2,5-furandicarboxylic acid. Wild-type AAO is not able to catalyze 5-formyl-furancarboxylic acid oxidation; Pleurotus eryngii [Vina-Gonzalez 2020]
- for sec-allylic alcohol substrates, exclusively oxidation of the allylic alcohol to the alpha,beta-unsaturated ketone is observed. The reaction is enantioselective for the R-enantiomer; Methylovorus sp. MP688 [Gandomkar 2019]
- major reaction product of the cascade is furan-2-carbaldehyde-5-carboxylate. The oxidation of 5-(hydroxymethyl)furfural is significantly boosted in the presence of catalase, leading to 70% yield; Trametes cinnabarina [Daou 2019]
- the enzyme has a broad substrate range that overlaps with EC 1.1.3.7, aryl-alcohol oxidase; Methylovorus sp. MP688 [Dijkman 2014b]
- (2R,3E)-4-(2,6,6-trimethylcyclohex-1-en-1-yl)but-3-en-2-ol + O2 -> (3E)-4-(2,6,6-trimethylcyclohex-1-en-1-yl)but-3-en-2-one + H2O2 (4% conversion, 2% enantiomeric excess); Methylovorus sp. MP688 [Gandomkar 2019]
- (2R,3E)-4-(4-chlorophenyl)but-3-en-2-ol + O2 -> (3E)-4-(4-chlorophenyl)but-3-en-2-one + H2O2 (10% conversion, 10% enantiomeric excess); Methylovorus sp. MP688 [Gandomkar 2019]
- (2R,3E)-4-(4-methylphenyl)but-3-en-2-ol + O2 -> (3E)-4-(4-methylphenyl)but-3-en-2-one + H2O2 (13% conversion, 14% enantiomeric excess); Methylovorus sp. MP688 [Gandomkar 2019]
- (2R,3E)-4-phenylbut-3-en-2-ol + O2 -> (3E)-4-phenylbut-3-en-2-one + H2O2 (29% conversion, 25% enantiomeric excess); Methylovorus sp. MP688 [Gandomkar 2019]
- (2R,3E)-oct-3-en-2-ol + O2 -> (3E)-oct-3-en-2-one + H2O2 (16% conversion, 19% enantiomeric excess); Methylovorus sp. MP688 [Gandomkar 2019]
- (R)-1-phenylethanol + O2 -> acetophenone + H2O2; Methylovorus sp. MP688 [Dijkman 2015]
- (S)-1-phenylethanol + O2 -> acetophenone + H2O2; Methylovorus sp. MP688 [Dijkman 2015]
- 1-(4-chlorophenyl)ethanethiol + O2 -> 1-(4-chlorophenyl)ethane-1-thione + (R)-1-(4-chlorophenyl)ethanethiol; Methylovorus sp. MP688 [Pickl 2018]
- 1-(4-fluorophenyl)ethanethiol + O2 -> 1-(4-fluorophenyl)ethane-1-thione + (R)-1-(4-fluorophenyl)ethanethiol; Methylovorus sp. MP688 [Pickl 2018]
- 1-(4-methylphenyl)ethanethiol + O2 -> 1-(4-methylphenyl)ethane-1-thione + (R)-1-(4-methylphenyl)ethanethiol; Methylovorus sp. MP688 [Pickl 2018]
- 1-phenylethanethiol + O2 -> 1-phenylethane-1-thione + (R)-1-phenylethanethiol; Methylovorus sp. MP688 [Pickl 2018]
- 2,5-diformylfuran + O2 -> 5-formylfuran-2-carboxylic acid + ?; Fusarium oxysporum f. sp. lycopersici, Fusarium graminearum [Cleveland 2021]
- 2,5-diformylfuran + O2 -> formylfurancarboxylic acid + ?; Pleurotus eryngii [Vina-Gonzalez 2020, Serrano 2019]
- 2,5-hydroxymethylfurancarboxylic acid + O2 -> 2,5-furandicarboxylic acid + H2O2 (very low activity); Pleurotus eryngii [Ferreira 2015]
- 3-methoxybenzyl alcohol + O2 -> 3-methoxybenzaldehyde + H2O2; Fusarium oxysporum f. sp. lycopersici, Fusarium graminearum [Cleveland 2021]
- 4-(hydroxymethyl)benzaldehyde + O2 + H2O -> ?; Methylovorus sp. MP688 [Dijkman 2014a]
- 4-anisaldehyde + O2 -> 4-anisic acid + H2O2; Pleurotus eryngii [Vina-Gonzalez 2020, Serrano 2019]
- 4-hydroxy-3-methoxybenzyl alcohol + O2 -> 4-hydroxy-3-methoxybenzaldehyde + H2O2; Methylovorus sp. MP688 [Dijkman 2015]
- 4-methoxybenzyl alcohol + O2 -> 4-methoxybenzaldehyde + H2O2; Fusarium oxysporum f. sp. lycopersici, Fusarium graminearum [Cleveland 2021]
- 4-methoxybenzyl alcohol + O2 -> 4-methoxybenzyl aldehyde + H2O2; Pleurotus eryngii [Vina-Gonzalez 2020, Serrano 2019]
- 5-(dihydroxymethyl)furan-2-carbaldehyde + O2 -> 5-formylfuran-2-carboxylate + H2O2 (product: spontaneous formation of 5-(dihydroxymethyl)furan-2-carboxylate from 5-formylfuran-2-carboxylate); Methylovorus sp. MP688 [Dijkman 2014a, Dijkman 2014b]
- 5-(dihydroxymethyl)furan-2-carboxylate + O2 -> furan-2,5-dicarboxylate + H2O2; Methylovorus sp. MP688 [Dijkman 2014a, Dijkman 2014b]
- 5-(hydroxymethyl)furan-2-carbaldehyde + O2 -> 5-formylfuran-2-carboxylate + H2O2; Methylovorus sp. MP688 [Martin 2018]
- 5-(hydroxymethyl)furan-2-carboxylic acid + O2 -> 2,5-formylfurancarboxylic acid + H2O2; Colletotrichum graminicola [Mathieu 2020]
- 5-(hydroxymethyl)furan-2-carboxylic acid + O2 -> 2,5-furandicarboxylic acid + ? (very low activity); Pleurotus eryngii [Ferreira 2015]
- 5-(hydroxymethyl)furan-2-carboxylic acid + O2 -> furan-2,5-dicarboxylic acid + ?; Fusarium oxysporum f. sp. lycopersici, Fusarium graminearum [Cleveland 2021]
- 5-(hydroxymethyl)furan-2-carboxylic acid + O2 -> furan-2-carbaldehyde-5-carboxylate + H2O2; Trametes cinnabarina [Daou 2019]
- 5-(hydroxymethyl)furfural + 3 O2 + 2 H2O -> furan-2,5-dicarboxylate + 3 H2O2 (overall reaction); Methylovorus sp. MP688, Cupriavidus basilensis [Dijkman 2014a, Dijkman 2014b, Koopman 2010]
- 5-(hydroxymethyl)furfural + O2 -> 5-(hydroxymethyl)furan-2-carboxylic acid + H2O2; Trametes cinnabarina [Daou 2019]
- 5-(hydroxymethyl)furfural + O2 -> furan-2,5-dicarbaldehyde + H2O2; Methylovorus sp. MP688, Pseudomonas nitroreducens, Pseudomonas sp. 11/12A, Komagataella phaffii, Komagataella phaffii GS115, Trametes cinnabarina [Wu 2020, Vinambres 2020, Martin 2018, Cajnko 2020, Daou 2019]
- 5-(hydroxymethyl)furfural + O2 -> furan-2,5-dicarbaldehyde + H2O2 (product: spontaneous formation of 5-(dihydroxymethyl)furan-2-carbaldehyde from furan-2,5-dicarbaldehyde); Methylovorus sp. MP688 [Dijkman 2014a, Dijkman 2014b]
- 5-formylfuran-2-carboxylate + O2 -> furan-2,5-dicarboxylate + H2O2; Pseudomonas nitroreducens, Methylovorus sp. MP688, Pseudomonas sp. 11/12A [Vinambres 2020, Martin 2018]
- 5-hydroxymethylfurfural + O2 -> 2,5-diformylfuran + H2O2; Pleurotus eryngii, Fusarium oxysporum f. sp. lycopersici, Fusarium graminearum [Vina-Gonzalez 2020, Serrano 2019, Cleveland 2021]
- 5-hydroxymethylfurfural + O2 -> 2,5-furandicarboxylic acid + ?; Pleurotus ostreatus, Pleurotus ostreatus PC9 [Feldman 2015]
- 5-hydroxymethylfurfural + O2 -> 5-(hydroxymethyl)furan-2-carboxylic acid + H2O2; Pleurotus eryngii, Colletotrichum graminicola [Ferreira 2015, Mathieu 2020]
- 5-hydroxymethylfurfural + O2 -> 5-hydroxymethylfuran-2-carboxylic acid + H2O2; Pleurotus eryngii [Ferreira 2015]
- benzyl alcohol + O2 -> benzaldehyde + H2O2; Fusarium oxysporum f. sp. lycopersici, Fusarium graminearum [Cleveland 2021]
- benzyl alcohol + O2 19% conversion; products: benzaldehyde + H2O2; Methylovorus sp. MP688 [Pickl 2017]
- cinnamyl alcohol + O2 -> cinnamaldehyde + H2O2; Fusarium oxysporum f. sp. lycopersici, Fusarium graminearum [Cleveland 2021]
- formylfurancarboxylic acid + O2 -> 2,5-furandicarboxylic acid + H2O2; Pleurotus eryngii [Vina-Gonzalez 2020, Serrano 2019]
- furan-2,5-dicarbaldehyde + O2 -> 5-formylfuran-2-carboxylate + H2O2; Methylovorus sp. MP688, Pseudomonas nitroreducens, Pseudomonas sp. 11/12A [Wu 2020, Vinambres 2020]
- furan-2,5-dicarbaldehyde + O2 -> furan-2-carbaldehyde-5-carboxylate + H2O2; Trametes cinnabarina [Daou 2019]
- furan-2-carbaldehyde-5-carboxylate + O2 -> furan-2,5-dicarboxylate + H2O2; Trametes cinnabarina [Daou 2019]
- terephthaldehyde + O2 + H2O -> ?; Methylovorus sp. MP688 [Dijkman 2014a]
- vanillyl alcohol + O2 -> vanillin + H2O2; Methylovorus sp. MP688, Pseudomonas nitroreducens [Wu 2020, Vinambres 2020]
- veratryl alcohol + O2 -> veratryl aldehyde + H2O2; Fusarium oxysporum f. sp. lycopersici, Fusarium graminearum [Cleveland 2021]

Cofactors:
- FAD; Methylovorus sp. MP688, Pleurotus ostreatus, Pleurotus eryngii, Pseudomonas nitroreducens, Pseudomonas sp. 11/12A [Dijkman 2015, Feldman 2015, Ferreira 2015, Gandomkar 2019, Vinambres 2020]
- flavin (the flavin cofactor is dissociable); Methylovorus sp. MP688 [Dijkman 2014b]

Metals and ions:
- copper (enzyme shows a copper-to-protein ratio of 1.08); Colletotrichum graminicola [Mathieu 2020]

Inhibitors (-):
- H2O2 (2 mM, 24 h, 60% loss of activity); Trametes cinnabarina [Daou 2019]
- H2O2 (inhibitory to the oxidation of formylfurancarboxylic acid, oxidation activities of AAO on 5-hydroxymethylfurfural and 2,5-diformylfuran are independent of the presence of H2O2); Pleurotus eryngii [Serrano 2019]

KM:
- 0.028 mM for 4-methoxybenzyl alcohol (pH 6, 25°C, presence of 6 mM formylfurancarboxylic acid); Pleurotus eryngii [Serrano 2019]
- 0.031 mM for 4-methoxybenzyl alcohol (pH 6, 25°C, presence of 15 mM H2O2); Pleurotus eryngii [Serrano 2019]
- 0.0318 mM for 4-methoxybenzyl alcohol (pH 6, 25°C); Pleurotus eryngii [Serrano 2019]
- 0.0335 mM for 4-methoxybenzyl alcohol (pH 6, 25°C, presence of 1 mM H2O2); Pleurotus eryngii [Serrano 2019]
- 0.038 mM for 4-methoxybenzyl alcohol (pH 6, 25°C, presence of 0.8 mM formylfurancarboxylic acid); Pleurotus eryngii [Serrano 2019]
- 0.085 mM for terephthaldehyde (pH 7.0, 25°C); Methylovorus sp. MP688 [Dijkman 2014a]
- 0.15 mM for 4-(Hydroxymethyl)benzaldehyde (pH 7.0, 25°C); Methylovorus sp. MP688 [Dijkman 2014a]
- 0.18 mM for furan-2,5-dicarbaldehyde (pH 6, 30°C); Trametes cinnabarina [Daou 2019]
- 0.2 mM for 4-Hydroxy-3-methoxybenzyl alcohol (mutant enzyme W466F, at pH 7.5 and 25°C); Methylovorus sp. MP688 [Dijkman 2015]
- 0.21 mM for 5-formylfuran-2-carboxylate (mutant enzyme V367R/W466F, at pH 7.5 and 25°C); Methylovorus sp. MP688 [Dijkman 2015]
- 0.21 mM for furan-2,5-dicarbaldehyde (pH 6, 30°C); Trametes cinnabarina [Daou 2019]
- 0.28 mM for 4-Hydroxy-3-methoxybenzyl alcohol (mutant enzyme V367R, at pH 7.5 and 25°C); Methylovorus sp. MP688 [Dijkman 2015]
- 0.29 mM for 4-Hydroxy-3-methoxybenzyl alcohol (mutant enzyme V367K, at pH 7.5 and 25°C); Methylovorus sp. MP688 [Dijkman 2015]
- 0.6 mM for 5-formylfuran-2-carboxylate (pH 7, 25°C); Pseudomonas nitroreducens [Vinambres 2020]
- 0.61 mM for 5-formyl-2-furan carboxylic acid (pH 6, 30°C); Trametes cinnabarina [Daou 2019]
- 0.63 mM for 5-(hydroxymethyl)furfural (mutant I73V/H74Y/G356H/V367L/T414K/A419Y/A435E, pH 8.0, 25°C); Methylovorus sp. MP688 [Martin 2018]
- 0.7 mM for 5-formylfuran-2-carboxylate (pH 7, 25°C); Pseudomonas sp. 11/12A [Vinambres 2020]
- 0.72 mM for 4-Hydroxy-3-methoxybenzyl alcohol (wild type enzyme, at pH 7.5 and 25°C); Methylovorus sp. MP688 [Dijkman 2015]
- 0.8 mM for Vanillyl alcohol (pH 7, 25°C); Pseudomonas nitroreducens [Vinambres 2020]
- 0.82 mM for 4-Hydroxy-3-methoxybenzyl alcohol (mutant enzyme H467A, at pH 7.5 and 25°C); Methylovorus sp. MP688 [Dijkman 2015]
- 0.92 mM for 4-Hydroxy-3-methoxybenzyl alcohol (mutant enzyme V465A, at pH 7.5 and 25°C); Methylovorus sp. MP688 [Dijkman 2015]
- 1 mM for 4-Hydroxy-3-methoxybenzyl alcohol (mutant enzyme W466A, at pH 7.5 and 25°C); Methylovorus sp. MP688 [Dijkman 2015]
- 1.1 mM for 4-Hydroxy-3-methoxybenzyl alcohol (mutant enzyme W369A, at pH 7.5 and 25°C); Methylovorus sp. MP688 [Dijkman 2015]
- 1.2 mM for 4-Hydroxy-3-methoxybenzyl alcohol (mutant enzyme F434A, at pH 7.5 and 25°C); Methylovorus sp. MP688 [Dijkman 2015]
- 1.4 mM for 5-(hydroxymethyl)furfural (pH 7.0, 25°C); Methylovorus sp. MP688 [Dijkman 2014a]
- 1.4 mM for 5-(hydroxymethyl)furfural (pH 8.0, 25°C); Methylovorus sp. MP688 [Dijkman 2014b]
- 1.4 mM for 5-formyl-2-furan carboxylic acid (pH 6, 30°C); Trametes cinnabarina [Daou 2019]
- 1.4 mM for 5-formylfuran-2-carboxylate (mutant enzyme V367R, at pH 7.5 and 25°C); Methylovorus sp. MP688 [Dijkman 2015]
- 1.5-2 mM for 5-(hydroxymethyl)furfural (wild-type, pH 8.0, 25°C); Methylovorus sp. MP688 [Martin 2018]
- 1.6 mM for 5-hydroxymethylfurfural (pH 6.0, 25°C); Pleurotus eryngii [Ferreira 2015]
- 1.6 mM for 5-hydroxymethylfurfural (wild-type, pH 6, 25°C); Pleurotus eryngii [Vina-Gonzalez 2020]
- 1.7 mM for furan-2,5-dicarbaldehyde (pH 7.0, 25°C); Methylovorus sp. MP688 [Dijkman 2014a]
- 1.8 mM for 4-Hydroxy-3-methoxybenzyl alcohol (mutant enzyme M103A, at pH 7.5 and 25°C); Methylovorus sp. MP688 [Dijkman 2015]
- 10 mM for 2,5-diformylfuran (pH 7.5, 25°C); Fusarium graminearum [Cleveland 2021]
- 12.4 mM for 5-hydroxymethylfurfural (mutant H91N/L170M/F501W, pH 6, 25°C); Pleurotus eryngii [Vina-Gonzalez 2020]
- 13 mM for 5-hydroxymethylfurfural (mutant H91N/L170M, pH 6, 25°C); Pleurotus eryngii [Vina-Gonzalez 2020]
- 14 mM for 5-hydroxymethylfurfural (mutant Y334F, pH 7,25°C); Colletotrichum graminicola [Mathieu 2020]
- 14 mM for 5-hydroxymethylfurfural (pH 7.5, 25°C); Fusarium graminearum [Cleveland 2021]
- 17 mM for 5-hydroxymethylfurfural (pH 7.5, 25°C); Fusarium oxysporum f. sp. lycopersici [Cleveland 2021]
- 2 mM for 4-Hydroxy-3-methoxybenzyl alcohol (mutant enzyme N511A, at pH 7.5 and 25°C); Methylovorus sp. MP688 [Dijkman 2015]
- 20 mM for (S)-1-phenylethanol (mutant enzyme W466A, at pH 7.5 and 25°C); Methylovorus sp. MP688 [Dijkman 2015]
- 21.7 mM for 5-(hydroxymethyl)furfural (pH 7, 25°C); Pseudomonas sp. 11/12A [Vinambres 2020]
- 26.9 mM for 5-(hydroxymethyl)furan-2-carboxylic acid (wild-type, pH 7,25°C); Colletotrichum graminicola [Mathieu 2020]
- 27 mM for 5-(hydroxymethyl)furan-2-carboxylic acid (mutant Y334F, pH 7,25°C); Colletotrichum graminicola [Mathieu 2020]
- 3 mM for 5-formylfuran-2-carboxylate (mutant enzyme W466F, at pH 7.5 and 25°C); Methylovorus sp. MP688 [Dijkman 2015]
- 3 mM for veratryl alcohol (pH 7.5, 25°C); Fusarium oxysporum f. sp. lycopersici [Cleveland 2021]
- 3.1 mM for 5-(hydroxymethyl)furan-2-carboxylic acid (pH 7.5, 25°C); Fusarium oxysporum f. sp. lycopersici [Cleveland 2021]
- 3.3 mM for 2,5-diformylfuran (pH 6.0, 25°C); Pleurotus eryngii [Ferreira 2015]
- 3.7 mM for 2,5-diformylfuran (pH 7.5, 25°C); Fusarium oxysporum f. sp. lycopersici [Cleveland 2021]
- 3.7 mM for veratryl alcohol (pH 7.5, 25°C); Fusarium graminearum [Cleveland 2021]
- 30 mM for benzyl alcohol (pH 7.5, 25°C); Fusarium oxysporum f. sp. lycopersici [Cleveland 2021]
- 38.9 mM for furan-2,5-dicarbaldehyde (pH 7, 25°C); Pseudomonas sp. 11/12A [Vinambres 2020]
- 4 mM for 5-formylfuran-2-carboxylate (Km above 4.0 mM, wild type enzyme, at pH 7.5 and 25°C); Methylovorus sp. MP688 [Dijkman 2015]
- 4.4 mM for 5-(hydroxymethyl)furan-2-carboxylic acid (pH 7.5, 25°C); Fusarium graminearum [Cleveland 2021]
- 4.8 mM for furan-2,5-dicarbaldehyde (pH 7, 25°C); Pseudomonas nitroreducens [Vinambres 2020]
- 42 mM for 5-(hydroxymethyl)furan-2-carboxylic acid (mutant Y334W, pH 7,25°C); Colletotrichum graminicola [Mathieu 2020]
- 5.1 mM for 5-(hydroxymethyl)furfural (pH 7, 25°C); Pseudomonas nitroreducens [Vinambres 2020]
- 5.87 mM for 5-(hydroxymethyl)furfural (pH 6, 30°C); Trametes cinnabarina [Daou 2019]
- 51 mM for 4-methoxybenzyl alcohol (pH 7.5, 25°C); Fusarium oxysporum f. sp. lycopersici [Cleveland 2021]
- 53 mM for 5-hydroxymethylfurfural (mutant Y334W, pH 7,25°C); Colletotrichum graminicola [Mathieu 2020]
- 59 mM for 4-methoxybenzyl alcohol (pH 7.5, 25°C); Fusarium graminearum [Cleveland 2021]
- 6.35 mM for 5-(hydroxymethyl)furfural (pH 6, 30°C); Trametes cinnabarina [Daou 2019]
- 6.5 mM for 3-Methoxybenzyl alcohol (pH 7.5, 25°C); Fusarium graminearum [Cleveland 2021]
- 6.5 mM for 5-hydroxymethylfurfural (wild-type, pH 7,25°C); Colletotrichum graminicola [Mathieu 2020]
- 6.7 mM for 3-Methoxybenzyl alcohol (pH 7.5, 25°C); Fusarium oxysporum f. sp. lycopersici [Cleveland 2021]
- 6.8 mM for furan-2,5-dicarbaldehyde (pH 7, 25°C); Methylovorus sp. MP688 [Vinambres 2020]
- 86 mM for benzyl alcohol (pH 7.5, 25°C); Fusarium graminearum [Cleveland 2021]
- 9.1 mM for 5-(hydroxymethyl)furfural (pH 7, 25°C); Methylovorus sp. MP688 [Vinambres 2020]
- 98 mM for (S)-1-phenylethanol (mutant enzyme W466F, at pH 7.5 and 25°C); Methylovorus sp. MP688 [Dijkman 2015]

kcat:
- 0.002 s-1 for 5-formylfuran-2-carboxylate (pH 7, 25°C); Pseudomonas sp. 11/12A [Vinambres 2020]
- 0.0047 s-1 for 4-Hydroxy-3-methoxybenzyl alcohol (mutant enzyme H467A, at pH 7.5 and 25°C); Methylovorus sp. MP688 [Dijkman 2015]
- 0.008 s-1 for 5-formylfuran-2-carboxylate (pH 7, 25°C); Pseudomonas nitroreducens [Vinambres 2020]
- 0.01 s-1 for (S)-1-phenylethanol (mutant enzyme W466F, at pH 7.5 and 25°C); Methylovorus sp. MP688 [Dijkman 2015]
- 0.01 s-1 for furan-2,5-dicarbaldehyde (pH 7, 25°C); Pseudomonas sp. 11/12A [Vinambres 2020]
- 0.011 s-1 for (S)-1-phenylethanol (mutant enzyme W466A, at pH 7.5 and 25°C); Methylovorus sp. MP688 [Dijkman 2015]
- 0.017 s-1 for furan-2,5-dicarbaldehyde (pH 7, 25°C); Pseudomonas nitroreducens [Vinambres 2020]
- 0.04 s-1 for 5-formyl-2-furan carboxylic acid (pH 6, 30°C); Trametes cinnabarina [Daou 2019]
- 0.056 s-1 for 5-formylfuran-2-carboxylate (mutant enzyme V367R, at pH 7.5 and 25°C); Methylovorus sp. MP688 [Dijkman 2015]
- 0.079 s-1 for 5-formylfuran-2-carboxylate (mutant enzyme W466F, at pH 7.5 and 25°C); Methylovorus sp. MP688 [Dijkman 2015]
- 0.1 s-1 for furan-2,5-dicarbaldehyde (pH 7, 25°C); Methylovorus sp. MP688 [Vinambres 2020]
- 0.11 s-1 for 4-anisaldehyde (pH 6, 25°C, presence of 1 mM H2O2); Pleurotus eryngii [Serrano 2019]
- 0.11 s-1 for 4-anisaldehyde (pH 6, 25°C, presence of 15 mM H2O2); Pleurotus eryngii [Serrano 2019]
- 0.12 s-1 for 4-anisaldehyde (pH 6, 25°C); Pleurotus eryngii [Serrano 2019]
- 0.24 s-1 for 5-(hydroxymethyl)furfural (pH 7, 25°C); Pseudomonas nitroreducens [Vinambres 2020]
- 0.46 s-1 for 5-formylfuran-2-carboxylate (mutant enzyme V367R/W466F, at pH 7.5 and 25°C); Methylovorus sp. MP688 [Dijkman 2015]
- 0.56 s-1 for 5-(hydroxymethyl)furfural (pH 6, 30°C); Trametes cinnabarina [Daou 2019]
- 0.67 s-1 for 5-hydroxymethylfurfural (wild-type, pH 6, 25°C); Pleurotus eryngii [Vina-Gonzalez 2020]
- 0.75 s-1 for 4-Hydroxy-3-methoxybenzyl alcohol (mutant enzyme W466A, at pH 7.5 and 25°C); Methylovorus sp. MP688 [Dijkman 2015]
- 0.75 s-1 for 5-(hydroxymethyl)furfural (pH 6, 30°C); Trametes cinnabarina [Daou 2019]
- 1 s-1 for 4-Hydroxy-3-methoxybenzyl alcohol (mutant enzyme N511A, at pH 7.5 and 25°C); Methylovorus sp. MP688 [Dijkman 2015]
- 1 s-1 for 5-(hydroxymethyl)furfural (pH 7, 25°C); Pseudomonas sp. 11/12A [Vinambres 2020]
- 1 s-1 for Vanillyl alcohol (pH 7, 25°C); Pseudomonas nitroreducens [Vinambres 2020]
- 1.03 s-1 for 4-methoxybenzyl alcohol (pH 6, 25°C, presence of 6 mM formylfurancarboxylic acid); Pleurotus eryngii [Serrano 2019]
- 1.28 s-1 for furan-2,5-dicarbaldehyde (pH 6, 30°C); Trametes cinnabarina [Daou 2019]
- 1.3 s-1 for terephthaldehyde (pH 7.0, 25°C); Methylovorus sp. MP688 [Dijkman 2014a]
- 1.32 s-1 for 4-methoxybenzyl alcohol (pH 6, 25°C, presence of 0.8 mM formylfurancarboxylic acid); Pleurotus eryngii [Serrano 2019]
- 1.38 s-1 for 5-(hydroxymethyl)furfural (pH 7, 25°C); Methylovorus sp. MP688 [Vinambres 2020]
- 1.4 s-1 for 2,5-diformylfuran (pH 7.5, 25°C); Fusarium oxysporum f. sp. lycopersici [Cleveland 2021]
- 1.5 s-1 for 4-Hydroxy-3-methoxybenzyl alcohol (mutant enzyme V465A, at pH 7.5 and 25°C); Methylovorus sp. MP688 [Dijkman 2015]
- 1.6 s-1 for furan-2,5-dicarbaldehyde (pH 7.0, 25°C); Methylovorus sp. MP688 [Dijkman 2014a]
- 1.7 s-1 for 4-Hydroxy-3-methoxybenzyl alcohol (mutant enzyme W466F, at pH 7.5 and 25°C); Methylovorus sp. MP688 [Dijkman 2015]
- 104 s-1 for 4-methoxybenzyl alcohol (pH 6, 25°C, presence of 1 mM H2O2); Pleurotus eryngii [Serrano 2019]
- 108 s-1 for 4-methoxybenzyl alcohol (pH 6, 25°C); Pleurotus eryngii [Serrano 2019]
- 11.8 s-1 for 5-(hydroxymethyl)furfural (mutant I73V/H74Y/G356H/V367L/T414K/A419Y/A435E, pH 8.0, 25°C); Methylovorus sp. MP688 [Martin 2018]
- 126 s-1 for 5-hydroxymethylfurfural (wild-type, pH 7,25°C); Colletotrichum graminicola [Mathieu 2020]
- 13.7 s-1 for 5-(hydroxymethyl)furfural (wild-type, pH 8.0, 25°C); Methylovorus sp. MP688 [Martin 2018]
- 15 s-1 for 4-Hydroxy-3-methoxybenzyl alcohol (mutant enzyme F434A, at pH 7.5 and 25°C); Methylovorus sp. MP688 [Dijkman 2015]
- 15.4 s-1 for 5-(hydroxymethyl)furan-2-carboxylic acid (mutant Y334F, pH 7,25°C); Colletotrichum graminicola [Mathieu 2020]
- 18.8 s-1 for 5-hydroxymethylfurfural (mutant H91N/L170M/F501W, pH 6, 25°C); Pleurotus eryngii [Vina-Gonzalez 2020]
- 2 s-1 for 5-formyl-2-furan carboxylic acid (pH 6, 30°C); Trametes cinnabarina [Daou 2019]
- 20.1 s-1 for 5-hydroxymethylfurfural (pH 6.0, 25°C); Pleurotus eryngii [Ferreira 2015]
- 201 s-1 for 5-hydroxymethylfurfural (mutant Y334F, pH 7,25°C); Colletotrichum graminicola [Mathieu 2020]
- 21 s-1 for 4-Hydroxy-3-methoxybenzyl alcohol (wild type enzyme, at pH 7.5 and 25°C); Methylovorus sp. MP688 [Dijkman 2015]
- 25 s-1 for veratryl alcohol (pH 7.5, 25°C); Fusarium oxysporum f. sp. lycopersici [Cleveland 2021]
- 26 s-1 for 5-hydroxymethylfurfural (pH 7.5, 25°C); Fusarium oxysporum f. sp. lycopersici [Cleveland 2021]
- 28.3 s-1 for 5-(hydroxymethyl)furan-2-carboxylic acid (wild-type, pH 7,25°C); Colletotrichum graminicola [Mathieu 2020]
- 29 s-1 for 5-hydroxymethylfurfural (pH 7.5, 25°C); Fusarium graminearum [Cleveland 2021]
- 3.3 s-1 for 4-Hydroxy-3-methoxybenzyl alcohol (mutant enzyme M103A, at pH 7.5 and 25°C); Methylovorus sp. MP688 [Dijkman 2015]
- 3.6 s-1 for 2,5-diformylfuran (pH 7.5, 25°C); Fusarium graminearum [Cleveland 2021]
- 3.7 s-1 for 5-(hydroxymethyl)furan-2-carboxylic acid (mutant Y334W, pH 7,25°C); Colletotrichum graminicola [Mathieu 2020]
- 3.8 s-1 for 5-(hydroxymethyl)furan-2-carboxylic acid (pH 7.5, 25°C); Fusarium graminearum [Cleveland 2021]
- 31 s-1 for benzyl alcohol (pH 7.5, 25°C); Fusarium oxysporum f. sp. lycopersici [Cleveland 2021]
- 31.4 s-1 for 2,5-diformylfuran (pH 6.0, 25°C); Pleurotus eryngii [Ferreira 2015]
- 32 s-1 for 4-methoxybenzyl alcohol (pH 7.5, 25°C); Fusarium graminearum [Cleveland 2021]
- 34 s-1 for 3-Methoxybenzyl alcohol (pH 7.5, 25°C); Fusarium oxysporum f. sp. lycopersici [Cleveland 2021]
- 34 s-1 for 4-methoxybenzyl alcohol (pH 7.5, 25°C); Fusarium oxysporum f. sp. lycopersici [Cleveland 2021]
- 37 s-1 for benzyl alcohol (pH 7.5, 25°C); Fusarium graminearum [Cleveland 2021]
- 4.3 s-1 for 4-Hydroxy-3-methoxybenzyl alcohol (mutant enzyme W369A, at pH 7.5 and 25°C); Methylovorus sp. MP688 [Dijkman 2015]
- 4.8 s-1 for furan-2,5-dicarbaldehyde (pH 6, 30°C); Trametes cinnabarina [Daou 2019]
- 41 s-1 for veratryl alcohol (pH 7.5, 25°C); Fusarium graminearum [Cleveland 2021]
- 5.1 s-1 for 4-Hydroxy-3-methoxybenzyl alcohol (mutant enzyme V367K, at pH 7.5 and 25°C); Methylovorus sp. MP688 [Dijkman 2015]
- 5.2 s-1 for 5-(hydroxymethyl)furan-2-carboxylic acid (pH 7.5, 25°C); Fusarium oxysporum f. sp. lycopersici [Cleveland 2021]
- 52 s-1 for 3-Methoxybenzyl alcohol (pH 7.5, 25°C); Fusarium graminearum [Cleveland 2021]
- 6 s-1 for 4-Hydroxy-3-methoxybenzyl alcohol (mutant enzyme V367R, at pH 7.5 and 25°C); Methylovorus sp. MP688 [Dijkman 2015]
- 6.8 s-1 for 5-hydroxymethylfurfural (mutant H91N/L170M, pH 6, 25°C); Pleurotus eryngii [Vina-Gonzalez 2020]
- 71 s-1 for 5-hydroxymethylfurfural (mutant Y334W, pH 7,25°C); Colletotrichum graminicola [Mathieu 2020]
- 8.6 s-1 for 4-(Hydroxymethyl)benzaldehyde (pH 7.0, 25°C); Methylovorus sp. MP688 [Dijkman 2014a]
- 9.9 s-1 for 5-(hydroxymethyl)furfural (pH 7.0, 25°C); Methylovorus sp. MP688 [Dijkman 2014a]
- 9.9 s-1 for 5-(hydroxymethyl)furfural (pH 8.0, 25°C); Methylovorus sp. MP688 [Dijkman 2014b]
- 97 s-1 for 4-methoxybenzyl alcohol (pH 6, 25°C, presence of 15 mM H2O2); Pleurotus eryngii [Serrano 2019]

References:
[Dijkman 2014a] Dijkman, W.; Groothuis, D.; Fraaije, M. Enzyme-catalyzed oxidation of 5-hydroxymethylfurfural to furan-2,5-dicarboxylic acid (2014), Angew. Chem. Int. Ed. Engl., 53, 6515-6518.
[Dijkman 2014b] Dijkman, W.; Fraaije, M. Discovery and characterization of a 5-hydroxymethylfurfural oxidase from Methylovorus sp. strain MP688 (2014), Appl. Environ. Microbiol., 80, 1082-1090.
[Koopman 2010] Koopman, F.; Wierckx, N.; De Winde, J.; Ruijssenaars, H. Identification and characterization of the furfural and 5-(hydroxymethyl)furfural degradation pathways of Cupriavidus basilensis HMF14 (2010), Proc. Natl. Acad. Sci. USA, 107, 4919-4924.
[Dijkman 2015] Dijkman, W.; Binda, C.; Fraaije, M.; Mattevi, A. Structure-based enzyme tailoring of 5-hydroxymethylfurfural oxidase (2015), ACS Catal., 5, 1833-1839.
[Feldman 2015] Feldman, D.; Kowbel, D.J.; Glass, N.L.; Yarden, O.; Hadar, Y. Detoxification of 5-hydroxymethylfurfural by the Pleurotus ostreatus lignolytic enzymes aryl alcohol oxidase and dehydrogenase (2015), Biotechnol. Biofuels, 8, 63 .
[Ferreira 2015] Ferreira, P.; Hernandez-Ortega, A.; Lucas, F.; Carro, J.; Herguedas, B.; Borrelli, K.W.; Guallar, V.; Martinez, A.T.; Medina, M. Aromatic stacking interactions govern catalysis in aryl-alcohol oxidase (2015), FEBS J., 282, 3091-3106 .
[Mathieu 2020] Mathieu, Y.; Offen, W.; Forget, S.; Ciano, L.; Viborg, A.; Blagova, E.; Henrissat, B.; Walton, P.; Davies, G.; Brumer, H. Discovery of a fungal copper radical oxidase with high catalytic efficiency toward 5-hydroxymethylfurfural and benzyl alcohols for bioprocessing (2020), ACS Catal., 10, 3042-3058 .
[Xu 2020] Xu, J.; He, A.; Wu, B.; Hu, L.; Liu, X.; Wu, Z.; Xia, J.; Xu, J.; Zhou, S. Redox-switchable biocatalyst for controllable oxidation or reduction of 5-hydroxymethylfurfural into high-value derivatives (2020), ACS Omega, 5, 19625-19632 .
[Gandomkar 2019] Gandomkar, S.; Jost, E.; Loidolt, D.; Swoboda, A.; Pickl, M.; Elaily, W.; Daniel, B.; Fraaije, M.; Macheroux, P.; Kroutil, W. Biocatalytic enantioselective oxidation of sec-allylic alcohols with flavin-dependent oxidases (2019), Adv. Synth. Catal., 361, 5264-5271 .
[Pickl 2018] Pickl, M.; Swoboda, A.; Romero, E.; Winkler, C.; Binda, C.; Mattevi, A.; Faber, K.; Fraaije, M. Kinetic resolution of sec-thiols by enantioselective oxidation with rationally engineered 5-(hydroxymethyl)furfural oxidase (2018), Angew. Chem. Int. Ed. Engl., 57, 2864-2868 .
[Wu 2020] Wu, S.; Liu, Q.; Tan, H.; Zhang, F.; Yin, H. A novel 2,5-furandicarboxylic acid biosynthesis route from biomass-derived 5-hydroxymethylfurfural based on the consecutive enzyme reactions (2020), Appl. Biochem. Biotechnol., 191, 1470-1482 .
[Vinambres 2020] Vinambres, M.; Espada, M.; Martinez, A.T.; Serrano, A. Screening and evaluation of new hydroxymethylfurfural oxidases for furandicarboxylic acid production (2020), Appl. Environ. Microbiol., 86, e00842 .
[Vina-Gonzalez 2020] Vina-Gonzalez, J.; Martinez, A.T.; Guallar, V.; Alcalde, M. Sequential oxidation of 5-hydroxymethylfurfural to furan-2,5-dicarboxylic acid by an evolved aryl-alcohol oxidase (2020), Biochim. Biophys. Acta, 1868, 140293 .
[Yuan 2018] Yuan, H.; Li, J.; Shin, H.D.; Du, G.; Chen, J.; Shi, Z.; Liu, L. Improved production of 2,5-furandicarboxylic acid by overexpression of 5-hydroxymethylfurfural oxidase and 5-hydroxymethylfurfural/furfural oxidoreductase in Raoultella ornithinolytica BF60 (2018), Biores. Technol., 247, 1184-1188 .
[Martin 2018] Martin, C.; Ovalle Maqueo, A.; Wijma, H.; Fraaije, M. Creating a more robust 5-hydroxymethylfurfural oxidase by combining computational predictions with a novel effective library design (2018), Biotechnol. Biofuels, 11, 56 .
[Serrano 2019] Serrano, A.; Calvino, E.; Carro, J.; Sanchez-Ruiz, M.I.; Canada, F.J.; Martinez, A.T. Complete oxidation of hydroxymethylfurfural to furandicarboxylic acid by aryl-alcohol oxidase (2019), Biotechnol. Biofuels, 12, 217 .
[Cajnko 2020] Cajnko, M.; Novak, U.; Grilc, M.; Likozar, B. Enzymatic conversion reactions of 5-hydroxymethylfurfural (HMF) to bio-based 2,5-diformylfuran (DFF) and 2,5-furandicarboxylic acid (FDCA) with air Mechanisms, pathways and synthesis selectivity (2020), Biotechnol. Biofuels, 13, 66 .
[Cleveland 2021] Cleveland, M.; Lafond, M.; Xia, F.; Chung, R.; Mulyk, P.; Hein, J.; Brumer, H. Two Fusarium copper radical oxidases with high activity on aryl alcohols (2021), Biotechnol. Biofuels, 14, 138 .
[Daou 2019] Daou, M.; Yassine, B.; Wikee, S.; Record, E.; Duprat, F.; Bertrand, E.; Faulds, C. Pycnoporus cinnabarinus glyoxal oxidases display differential catalytic efficiencies on 5-hydroxymethylfurfural and its oxidized derivatives (2019), Fungal Biol. Biotechnol., 6, 004 .
[Kawanabe 2021] Kawanabe, K.; Aono, R.; Kino, K. 2,5-Furandicarboxylic acid production from furfural by sequential biocatalytic reactions (2021), J. Biosci. Bioeng., 132, 18-24 .
[Hsu 2020] Hsu, C.T.; Kuo, Y.C.; Liu, Y.C.; Tsai, S.L. Green conversion of 5-hydroxymethylfurfural to furan-2,5-dicarboxylic acid by heterogeneous expression of 5-hydroxymethylfurfural oxidase in Pseudomonas putida S12 (2020), Microb. Biotechnol., 13, 1094-1102 .
[Pickl 2017] Pickl, M.; Jost, E.; Glueck, S.; Faber, K. Improved biooxidation of Benzyl alcohols catalyzed by the flavoprotein (5-hydroxymethyl)furfural oxidase in organic solvents (2017), Tetrahedron, 73, 5408-5410 .